Candidate Homo sapiens genes, from OCR of the figure and alias matching: KEAP1, MAF, CAT, FN3K
Candidate Mus musculus genes, from OCR of the figure and alias matching: Keap1, Maf, 106821731, Cat, Fn3k, ap, Apk

Caption: Role of the nuclear factor erythroid factor 2-related factor 2 (Nrf2) in oxidative stress. In physiological conditions, Nrf2 is bound to Keap1 (the key negative regulator and the inhibitory protein of Nrf2) and is secured to the actin cytoskeleton. This limits its transcriptional activity in the nucleus. Under OS conditions, the IVR domain leads to conformational alterations. Nrf2 is activated via canonical mechanism and/or via phosphorylation with secondary dissociation of Nrf2 from Keap1, which translocates into the nucleus and combines with the Maf protein to compose a heterodimer, capable of identifying the suitable ARE sequence. This activated ARE-mediated gene transcription is the Nrf2/Keap1–ARE pathway, which exerts antioxidant cellular functions via regulating the expression of antioxidant genes such as SOD, GST, CAT, and NQO1. Kelch-like ECH-associated protein 1 (Keap1); intervening region (IVR); endoplasmic reticulum (ER); reactive oxygen species (ROS); antioxidant response element (ARE); musculoaponeurotic fibrosarcoma (Maf); superoxide dismutase (SOD); glutathione S-transferases (GSTs), catalase (CAT); heme oxygenase-1 (HO-1); glutamylcysteine synthetase (GCS); protein kinase C (PKC); fructosamine-3-kinase (FN3K); AMP-activated protein kinase (AMPK); mitogen-activated protein kinase (MAPK).
Paper: Oxidative Stress in Arterial Hypertension (HTN): The Nuclear Factor Erythroid Factor 2-Related Factor 2 (Nrf2) Pathway, Implications and Future Perspectives. Daniela Maria Tanase, et al. Pharmaceutics. 2022 Mar;14(3):534. PMC8949198, F1
Pathway figure: Oxidative Stress in Arterial Hypertension (HTN): The Nuclear Factor Erythroid Factor 2-Related Factor 2 (Nrf2) Pathway, Implications and Future Perspectives
